sintGEM: Phenylalanine metabolism
Organism: Sungouiella intermedia
19 reactions and 11 genes.

1. aldehyde dehydrogenase (3-aminopropanal, NAD), EC 1.2.1.3
   3-aminopropanal + H2O + NAD -> beta-alanine + 2 H+ + NADH  (cytoplasm)
   Genes: YMR110C or YMR170C
   Evidence: PMID 12586697

2. acetaldehyde dehydrogenase, EC 1.2.1.3
   acetaldehyde + H2O + NAD -> acetate + H+ + NADH  (cytoplasm)
   Genes: YMR110C or YMR170C or YER073W

3. 2-aminoadipate transaminase, EC 2.6.1.39, 2.6.1.57, 2.6.1.7
   2-oxoadipic acid + L-glutamate <-> 2-oxoglutarate + L-2-aminoadipate  (cytoplasm)
   Genes: YER152C or YGL202W or YJL060W
   Evidence: PMID 10714900, 19342587

4. aspartate transaminase, EC 2.6.1.1
   2-oxoglutarate + L-aspartate <-> L-glutamate + oxaloacetate  (cytoplasm)
   Genes: YLR027C or YKL106W
   Evidence: PMID 1859361

5. histidinol-phosphate transaminase, EC 2.6.1.9
   3-(imidazol-4-yl)-2-oxopropyl dihydrogen phosphate + L-glutamate -> 2-oxoglutarate + L-histidinol phosphate  (cytoplasm)
   Genes: YIL116W

6. L-erythro-4-hydroxyglutamate:2-oxoglutarate aminotransferase, EC 2.6.1.1
   2-oxoglutarate + erythro-4-hydroxy-L-glutamic acid -> 4-hydroxy-2-oxoglutarate + L-glutamate  (cytoplasm)
   Genes: YLR027C

7. phenylalanine transaminase, EC 2.6.1.39, 2.6.1.57
   2-oxoglutarate + L-phenylalanine <-> keto-phenylpyruvate + L-glutamate  (cytoplasm)
   Genes: YGL202W
   Evidence: PMID 9491082, 9491083

8. phenylpyruvate decarboxylase, EC 4.1.1.43
   H+ + keto-phenylpyruvate -> carbon dioxide + phenylacetaldehyde  (cytoplasm)
   Genes: YDR380W
   Evidence: PMID 12902239

9. aldehyde dehydrogenase (phenylacetaldehyde, NAD), EC 1.2.1.3
   H2O + NAD + phenylacetaldehyde -> 2 H+ + NADH + phenylacetic acid  (cytoplasm)
   Genes: YMR170C
   Evidence: PMID 8801420

10. phenylalanine transaminase, EC 2.6.1.57, 2.6.1.7
   L-phenylalanine + pyruvate <-> keto-phenylpyruvate + L-alanine  (cytoplasm)
   Genes: YHR137W
   Evidence: PMID 9491082, 9491083

11. tryptophan transaminase, EC 2.6.1.57, 2.6.1.7
   keto-phenylpyruvate + L-tryptophan -> indole-3-pyruvate + L-phenylalanine  (cytoplasm)
   Genes: YHR137W
   Evidence: PMID 9491082, 9491083

12. tyrosine transaminase, EC 2.6.1.57, 2.6.1.7
   3-(4-hydroxyphenyl)pyruvate + L-alanine <-> L-tyrosine + pyruvate  (cytoplasm)
   Genes: YHR137W
   Evidence: PMID 9491082, 9491083

13. tyrosine transaminase, EC 2.6.1.39, 2.6.1.57
   3-(4-hydroxyphenyl)pyruvate + L-glutamate <-> 2-oxoglutarate + L-tyrosine  (cytoplasm)
   Genes: YGL202W
   Evidence: PMID 9491082, 9491083

14. tryptophan transaminase, EC 2.6.1.39, 2.6.1.57
   2-oxoglutarate + L-tryptophan -> indole-3-pyruvate + L-glutamate  (cytoplasm)
   Genes: YGL202W
   Evidence: PMID 9491082, 9491083

15. aspartate transaminase, EC 2.6.1.1
   L-glutamate + oxaloacetate -> 2-oxoglutarate + L-aspartate  (mitochondrion)
   Genes: YKL106W
   Evidence: PMID 1482685

16. L-erythro-4-hydroxyglutamate:2-oxoglutarate aminotransferase, EC 2.6.1.1
   2-oxoglutarate + erythro-4-hydroxy-L-glutamic acid -> 4-hydroxy-2-oxoglutarate + L-glutamate  (mitochondrion)
   Genes: YKL106W

17. aspartate transaminase, EC 2.6.1.1
   2-oxoglutarate + L-aspartate <-> L-glutamate + oxaloacetate  (peroxisome)
   Genes: YLR027C
   Evidence: PMID 9288922

18. tyrosine transaminase, EC 2.6.1.1
   3-(4-hydroxyphenyl)pyruvate + L-glutamate -> 2-oxoglutarate + L-tyrosine  (peroxisome)
   Genes: YLR027C

19. L-erythro-4-hydroxyglutamate:2-oxoglutarate aminotransferase, EC 2.6.1.1
   2-oxoglutarate + erythro-4-hydroxy-L-glutamic acid -> 4-hydroxy-2-oxoglutarate + L-glutamate  (peroxisome)
   Genes: YLR027C

Genes: YER152C, YGL202W, YJL060W, YMR110C, YMR170C, YLR027C, YKL106W, YIL116W, YDR380W, YER073W, YHR137W